Terminal cytochrome d ubiquinol oxidases

Functional roles, each with the reactions it catalyses.

Cytochrome d ubiquinol oxidase subunit I (EC 1.10.3.-)
  rxn10113: 0.5 O2 [inside] + 2.5 H+ [inside] + Ubiquinol-8 [inside] => H2O [inside] + 2.5 H+ [outside] + Ubiquinone-8 [inside]
  rxn10118: 2 H+ [inside] + H2 [inside] + Ubiquinone-8 [inside] => 2 H+ [outside] + Ubiquinol-8 [inside]
  rxn10806: 0.5 O2 [inside] + 2 H+ [inside] + Menaquinol 8 [inside] => H2O [inside] + 2 H+ [outside] + Menaquinone 8 [inside]
Cytochrome d ubiquinol oxidase subunit II (EC 1.10.3.-)
  rxn10113: 0.5 O2 [inside] + 2.5 H+ [inside] + Ubiquinol-8 [inside] => H2O [inside] + 2.5 H+ [outside] + Ubiquinone-8 [inside]
  rxn10806: 0.5 O2 [inside] + 2 H+ [inside] + Menaquinol 8 [inside] => H2O [inside] + 2 H+ [outside] + Menaquinone 8 [inside]
Transport ATP-binding protein CydC
  rxn10113: 0.5 O2 [inside] + 2.5 H+ [inside] + Ubiquinol-8 [inside] => H2O [inside] + 2.5 H+ [outside] + Ubiquinone-8 [inside]
Transport ATP-binding protein CydD
  rxn10113: 0.5 O2 [inside] + 2.5 H+ [inside] + Ubiquinol-8 [inside] => H2O [inside] + 2.5 H+ [outside] + Ubiquinone-8 [inside]

Class: Respiration > Electron accepting reactions